SBML model, repository sybila/bn-ck-analysis: Metabolic Interactions in the Gut Microbiome

Publication: PMID 26102287

We present a novel methodology to construct a Boolean dynamic model from time series metagenomic information and integrate this modeling with genome-scale metabolic network reconstructions to identify metabolic underpinnings for microbial interactions. We apply this in the context of a critical health issue: clindamycin antibiotic treatment and opportunistic Clostridium difficile infection. Our model recapitulates known dynamics of clindamycin antibiotic treatment and C. difficile infection and predicts therapeutic probiotic interventions to suppress C. difficile infection. Genome-scale metabolic network reconstructions reveal metabolic differences between community members and are used to explore the role of metabolism in the observed microbial interactions. In vitro experimental data validate a key result of our computational model, that B. intestinihominis can in fact slow C. difficile growth.

Compartments: extracellular; cytosol

Species
- Coprobacillus: symbol S_10; in extracellular; fixed. Genus: Coprobacillus Family: Erysipelotrichaceae
- Akkermansia : symbol S_1; in cytosol; initial 0; levels 0-1. Genus: Akkermansia Family: Akkermansiaceae Gram-negative bacteria Akkermansia is one of the most abundant members of the human gut microbiota.
- Enterococcus: symbol S_2; in cytosol; initial 0; levels 0-1. Genus: Enterococcus Family: Enterococcaceae Opportunistic Pathogen
- Blautia: symbol S_3; in cytosol; initial 0; levels 0-1. Genus: Blautia Family: Lachnospiraceae Blautia are common gut bacteria and aid in the digestion of complex carbohydrates.
- Enterobacteriaceae: symbol S_4; in cytosol; initial 0; levels 0-1. Family: Enterobacteriaceae Order: Enterobacterales Klebsiella species and Escherichia coli (E. coli) are part of the Enterobacteriaceae family and are commonly found in the gut microbiome.
- Lachnospiraceae_other : symbol S_5; in cytosol; initial 0; levels 0-1. Family: Lachnospiraceae Order: Clostridiales Lachnospiraceae is an common member of the human gut microbiota that degrades complex polysaccharides to short-chain fatty acids.
- Clindamycin : symbol S_6; in cytosol; initial 0; levels 0-1. An antibiotic that is known to be effective against some gram-positive and anaerobic bacteria. The summarized mechanism of action is that it is effective by blocking peptide formation via direct binding to sites on ribosomes, which inhibits cell growth.
- Barnesiella: symbol S_7; in cytosol; initial 0; levels 0-1. Genus : Barnesiella Family: Porphyromonadaceae Gram-negative bacteria Barnesiella is usually only found at relatively ow levels in the gut.
- Lachnospiraceae: symbol S_8; in cytosol; initial 0; levels 0-1. Family: Lachnospiraceae Order: Clostridiales Lachnospiraceae is an common member of the human gut microbiota that degrades complex polysaccharides to short-chain fatty acids.
- Clostridium_difficile: symbol S_9; in cytosol; initial 0; levels 0-1. Genus: Clostridium Family: Clostridiaceae Spore-forming, gram-positive bacillus Opportunistic pathogen
- Other: symbol S_11; in cytosol; initial 0; levels 0-1. Refers to microorganisms that are not in the ten most abundant genera in the gut microbiome.
- Mollicutes: symbol S_12; in cytosol; initial 0; levels 0-1. Class: Mollicutes Phylum: Tenericutes Experiment data on mice gut bacteria indicates that Mollicutes is an abundant member of the gut microbiome.

Logical rules
- Akkermansia : level 1 if S_10 = 1; otherwise 0
   inputs: Coprobacillus (activates)
   Akkermansia is activated by Coprobacillus.
- Enterococcus: level 1 if S_4 = 1 or S_9 = 1 or S_3 = 1 or S_12 = 1 or not (S_12 = 1 or S_10 = 1 or S_3 = 1 or S_9 = 1 or S_4 = 1); otherwise 0
   inputs: Mollicutes (activates), Coprobacillus (inhibits), Blautia (activates), Clostridium_difficile (activates), Enterobacteriaceae (activates)
   Blautia, Clostridium_difficile, Enterobacteriaceae, and Mollicutes are positive regulators of Enterococcus. Coprobacillus is a non-dominant inhibitor of Enterococcus.
- Blautia: level 1 if S_3 = 1 or S_2 = 1 or S_10 = 1 and not (S_3 = 1) or S_3 = 1 and not (S_10 = 1); otherwise 0
   inputs: Coprobacillus (dual effect), Enterococcus (activates), Blautia (dual effect)
   Blautia activates itself when Coprobacillus is inactive. Coprobacillus activates Blautia when Blautia is inactive. Enterococcus also activates Blautia.
- Enterobacteriaceae: level 1 if S_4 = 1; otherwise 0
   inputs: Enterobacteriaceae (activates)
   Enterobacteriaceae activates itself.
- Lachnospiraceae_other : level 1 if S_11 = 1 and not (S_6 = 1) or S_5 = 1 and not (S_6 = 1) or S_8 = 1 and not (S_6 = 1); otherwise 0
   inputs: Lachnospiraceae (activates), Clindamycin  (inhibits), Other (activates), Lachnospiraceae_other  (activates)
   Other, Lachnospiraceae_other, and Lachnospiraceae are activators of Lachnospiraceae_other. Clindamycin is a negative regulator of Lachnospiraceae_other which expresses dominance over Other, Lachnospiraceae_other, and Lachnospiraceae.
- Clindamycin : level 1 if S_6 = 1; otherwise 0
   inputs: Clindamycin  (activates)
   Clindamycin activates itself.
- Barnesiella: level 1 if S_11 = 1 and not (S_6 = 1) or S_8 = 1 and not (S_6 = 1) or S_5 = 1 and not (S_6 = 1); otherwise 0
   inputs: Lachnospiraceae (activates), Clindamycin  (inhibits), Other (activates), Lachnospiraceae_other  (activates)
   Other, Lachnospiraceae_other, and Lachnospiraceae activate Barnesiella. Clindamycin is a negative regulator of Barnesiella which expresses dominance over Lachnospiraceae, Lachnospiraceae_other, and Other.
- Lachnospiraceae: level 1 if S_5 = 1 and not (S_6 = 1) or S_8 = 1 and not (S_6 = 1) or S_11 = 1 and not (S_6 = 1); otherwise 0
   inputs: Lachnospiraceae (activates), Clindamycin  (inhibits), Other (activates), Lachnospiraceae_other  (activates)
   Other, Lachnospiraceae_other, and Lachnospiraceae activate Lachnospiraceae. Clindamycin is a negative regulator of Lachnospiraceae which expresses dominance over Other, Lachnospiraceae_other, and Lachnospiraceae.
- Clostridium_difficile: level 1 if S_9 = 1 and not (S_7 = 1); otherwise 0
   inputs: Clostridium_difficile (activates), Barnesiella (inhibits)
   Clostridium_difficile activates itself. Barnesiella is a negative regulator of Clostricium_difficile which also expresses dominance over it.
- Other: level 1 if S_8 = 1 and not (S_6 = 1) or S_5 = 1 and not (S_6 = 1) or S_11 = 1 and not (S_6 = 1); otherwise 0
   inputs: Lachnospiraceae (activates), Clindamycin  (inhibits), Other (activates), Lachnospiraceae_other  (activates)
   Other, Lachnospiraceae_other, and Lachnospiraceae are activators of Other. Clindamycin is a negative regulator of Other which expresses dominance over Other, Lachnospiraceae_other, and Lachnospiraceae.
- Mollicutes: level 1 if S_12 = 1; otherwise 0
   inputs: Mollicutes (activates)
   Mollicutes activates itself.